Gluconeogenesis, PPP in Methanothermobacter thermautotrophicus str. Delta H
Subsystem of Casini2022 - genome scale metabolic model (iMTD22IC) of Methanothermobacter thermautotrophicus Delta H (BioModels MODEL2211290001), a genome-scale metabolic model of Methanothermobacter thermautotrophicus str. Delta H. It holds 2 reactions and 2 genes.

1. FBA: Fructose-bisphosphate aldolase, EC 4.1.2.13
   Glycerone phosphate, Dihydroxyacetone phosphate + D-Glyceraldehyde 3-phosphate, Glyceraldehyde 3-phosphate <=> D-Fructose 1,6-bisphosphate, beta-D-Fructose 1,6-bisphosphate  (cytosol)
   Genes: ISG35_08080

2. FBP: Fructose-bisphosphate phosphatase, EC 3.1.3.11
   D-Fructose 1,6-bisphosphate, beta-D-Fructose 1,6-bisphosphate + water <=> D-Fructose 6-phosphate + Phosphate  (cytosol)
   Genes: ISG35_08080 or ISG35_04095